Organism: Escherichia coli K-12 MG1655
EC: 2.7.1.198
Location: Cell inner membrane; Multi-pass membrane protein
General function: Involved in protein-N(PI)-phosphohistidine-sugar phosphotransferase activity
Specific function: The phosphoenolpyruvate-dependent sugar phosphotransferase system (sugar PTS), a major carbohydrate active -transport system, catalyzes the phosphorylation of incoming sugar substrates concomitantly with their translocation across the cell membrane. This system is involved in glucitol/sorbitol transport

## Reactions
Protein EIIB N(pi)-phospho-L-histidine/cysteine + Sucrose => protein EIIB + sugar phosphate (PMID 22102590)
Protein N(pi)-phospho-L-histidine + Sugar <=> Protein histidine + Sugar phosphate (R03076)
Protein N(pi)-phospho-L-histidine + Sorbitol <=> Protein histidine + Sorbitol-6-phosphate

## Metabolites
Phosphoenolpyruvic acid; Pyruvic acid; Sorbitol; Sorbitol 6-phosphate; Sorbitol-6-phosphate; Sucrose

## Gene Ontology
Component: cell part; integral to membrane; intrinsic to membrane; membrane part
Function: carbohydrate transmembrane transporter activity; protein-N(PI)-phosphohistidine-sugar phosphotransferase activity; substrate-specific transmembrane transporter activity; transmembrane transporter activity; transporter activity
Process: carbohydrate transport; establishment of localization; phosphoenolpyruvate-dependent sugar phosphotransferase system; transport

## References
PMID 9278503, PMID 15919996, PMID 16738553, PMID 16397293, PMID 3553176, PMID 9205837

Protein: Glucitol/sorbitol-specific phosphotransferase enzyme IIB component (srlE, b2703, UniProt P56580); also called EII-Gut, PTS system glucitol/sorbitol-specific EIIB component